Curated chemical-gene interactions, Comparative Toxicogenomics Database
Organism: Mus musculus

Interactions in context:
- [the compound results in increased abundance of Antimony] which results in increased expression of BAX protein (PMID 32920012)
- [the compound results in increased abundance of Antimony] which results in decreased expression of BCL2 protein (PMID 32920012)
- [the compound results in increased abundance of Antimony] which results in increased cleavage of CASP3 protein (PMID 32920012)
- [the compound results in increased abundance of Antimony] which results in increased phosphorylation of CREB1 protein (PMID 32920012)
- 3-methyladenine inhibits the reaction [[the compound results in increased abundance of Antimony] which results in decreased expression of FTH1 protein] (PMID 39954839)
- [the compound results in increased abundance of Antimony] which results in decreased expression of FTH1 protein (PMID 39954839)
- FTH1 protein inhibits the reaction [[the compound results in increased abundance of Antimony] which results in decreased expression of GPX4 protein] (PMID 39954839)
- 3-methyladenine inhibits the reaction [[the compound results in increased abundance of Antimony] which results in decreased expression of FTL protein] (PMID 39954839)
- [the compound results in increased abundance of Antimony] which results in decreased expression of FTL protein (PMID 39954839)
- [the compound results in increased abundance of Antimony] which results in increased expression of GFAP protein (PMID 34571074)
- [the compound results in increased abundance of Antimony] which results in decreased expression of GPX4 protein (PMID 39954839)
- ferrostatin-1 inhibits the reaction [[the compound results in increased abundance of Antimony] which results in decreased expression of GPX4 protein] (PMID 39954839)
- [the compound results in increased abundance of Antimony] which results in increased expression of NCOA4 protein (PMID 39954839)
- [the compound results in increased abundance of Antimony] which results in increased expression of NOS2 protein (PMID 34571074)
- 3-methyladenine inhibits the reaction [[the compound results in increased abundance of Antimony] which results in decreased expression of RBFOX3 protein] (PMID 39954839)
- [the compound results in increased abundance of Antimony] which results in decreased expression of RBFOX3 protein (PMID 39954839)

Effects on cell and tissue processes:
- [the compound results in increased abundance of Antimony] which results in increased apoptotic process, in Brain, Neurons (PMID 32920012)
- [the compound results in increased abundance of Antimony] which results in increased neuron death, in Hippocampus (PMID 39954839)
- [[the compound results in increased abundance of Antimony] which results in increased neuron death] which results in decreased expression of RBFOX3 protein, in Hippocampus (PMID 39954839)
- ferrostatin-1 inhibits the reaction [[[the compound results in increased abundance of Antimony] which results in increased neuron death] which results in increased expression of RBFOX3 protein], in Hippocampus (PMID 39954839)

Compound: Antimony Potassium Tartrate (MeSH D000966)
